Organism: Homo sapiens

Steps in order:

Step 1. Synthesis of nascent polypeptide containing signal sequence
Inputs: messenger RNA + 80S ribosome
Outputs: ribosome:mRNA:polypeptide+signal
Compartment: cytosol
The synthesis of a protein destined for the endoplasmic reticulum starts with the canonical events of cytosolic translation initiation and proceeds to the point where a nascent polypeptide chain containing a signal sequence protrudes from the mRNA:ribosome complex. Merrick (2010) provides an overview of these events.
Where:
  80S ribosome = complex of 60S ribosomal complex, 40S ribosomal complex
  60S ribosomal complex = complex of RPL29, RPL10A, RPL38, RPL27, RPL23, 5S rRNA (V00589), RPL37, RPL8, RPL34, RPL7, 28S rRNA (M11167), 5.8S rRNA (J01866), RPL3,RPL3L, RPL12, RPL18A, RPL17, RPL14, RPL19, RPL31, RPL24, RPL10,RPL10L, RPL35A, RPL11, RPL9, RPL21, RPL7A, RPL36, RPL6, RPL27A(2-148), RPL32, RPLP1, RPL26,RPL26L1, RPL13A, RPL36A,RPL36AL, RPL23A, RPL5, RPL28, RPL40 (UBA52), RPL18, RPL35, RPL15, RPL37A, RPL4, RPL22,RPL22L1, RPL13, RPL30, RPL41, RPLP0, RPLP2, RPL39,RPL39L
  RPL3,RPL3L = any of RPL3, RPL3L
  RPL10,RPL10L = any of RPL10, RPL10L
  RPL26,RPL26L1 = any of RPL26, RPL26L1
  RPL36A,RPL36AL = any of RPL36A, RPL36AL
  RPL22,RPL22L1 = any of RPL22, RPL22L1
  RPL39,RPL39L = any of RPL39, RPL39L
  40S ribosomal complex = complex of RPS13, RPS14, RPS7, RPS3, RPS20, RPS29, RPS18, RPS26, RPS19, RPS8, RPS12, RPS27A(77-156), RPS15A, RPS21, RPS28, FAU, RPS24, RPS6, RPS25, RPS4X,RPS4Y1,RPS4Y2, RPS9, RPS23, RPS5, RPS17, RPS16, RPS3A, RPS27,RPS27L, 18S rRNA (X03205), RPS15, RPSA, RPS11, RPS10, RPS2(1-293)
  RPS4X,RPS4Y1,RPS4Y2 = any of RPS4X, RPS4Y1, RPS4Y2
  RPS27,RPS27L = any of RPS27, RPS27L
  ribosome:mRNA:polypeptide+signal = complex of messenger RNA, 80S ribosome, nascent polypeptide with signal sequence
Evidence (PubMed): 20444697
Leads to: step 2

Step 2. Nascent polypeptide:mRNA:ribosome complex binds signal recognition particle (SRP)
Inputs: Signal Recognition Particle + ribosome:mRNA:polypeptide+signal
Outputs: SRP:polypeptide+signal:ribosome
Compartment: cytosol
The Ribosome Nascent Complex containing the ribosome and protruding signal peptide of preprolactin is bound by the Signal Recognition Particle Complex. Translation is paused during this step.
Where:
  Signal Recognition Particle = complex of 7SL RNA, SRP72, SRP54, SRP68, SRP9, SRP19, SRP14
  7SL RNA = any of 7SL RNA (ENST00000410687), 7SL RNA (ENST00000410707)
  SRP:polypeptide+signal:ribosome = complex of Signal Recognition Particle, ribosome:mRNA:polypeptide+signal
Evidence (PubMed): 12853463, 16469117, 18455985
Leads to: step 3

Step 3. The SRP receptor binds the SRP:nascent peptide:ribosome complex
Inputs: SRP:polypeptide+signal:ribosome [cytosol] + SRP receptor [endoplasmic reticulum membrane]
Outputs: SRP receptor:SRP:ribosome:polypeptide+signal [endoplasmic reticulum membrane]
The SRP receptor in the the endoplasmic reticulum (ER) membrane binds via its alpha subunit to the the SRP54 subunit of the Signal Recognition Particle (SRP), which itself is bound to a ribosome:mRNA:polypeptide complex. This interaction tethers the ribosome to the ER membrane, oriented so that the nacent polypeptide will traverse the ER membrane and enter the ER lumen. This process has been characterized in detail in cultured canine cells; this human event is inferred by homology from its canine counterpart.
Where:
  SRP receptor = complex of SRPR (SRPRA), SRPRB
  SRP receptor:SRP:ribosome:polypeptide+signal = complex of SRP:polypeptide+signal:ribosome, SRP receptor
Evidence (PubMed): 12853463, 9631292
Leads to: step 4

Step 4. Signal-containing nascent peptide translocates to endoplasmic reticulum
Inputs: SRP receptor:SRP:ribosome:polypeptide+signal [endoplasmic reticulum membrane] + Translocon:TRAP [endoplasmic reticulum membrane]
Outputs: polypeptide+signal:Translocon [endoplasmic reticulum membrane] + Signal Recognition Particle [cytosol] + SRP receptor [endoplasmic reticulum membrane]
The Signal Recognition Particle (SRP) receptor mediates transfer of the ribosome:mRNA:nascent protein complex to the Translocon Complex. A coupled reaction (not annotated here) in which GTP molecules are hydrolyzed by the alpha subunit of the SRP Receptor and the SRP54 subunit of the SRP is thought to ensure release of the SRP only after the ribosome is properly reoriented. At the end of this process, the ribosome is attached to the endoplasmic reticulum (ER) membrane with its associated nascent polypeptide protruding through the Translocon Complex into the ER lumen.
Where:
  Translocon:TRAP = complex of SEC61 translocon, DDOST, TRAM1, TRAP Complex, RPN1, RPN2
  SEC61 translocon = complex of SEC61G, SEC61 alpha, SEC61B
  SEC61 alpha = any of SEC61A1, SEC61A2
  TRAP Complex = complex of SSR4, SSR1, SSR2, SSR3
  polypeptide+signal:Translocon = complex of membrane-bound ribosome:mRNA:polypeptide+signal, Translocon:TRAP
  membrane-bound ribosome:mRNA:polypeptide+signal = complex of messenger RNA, 80S ribosome, nascent polypeptide with signal sequence
Evidence (PubMed): 11964406, 18166647, 9631292
Leads to: step 5

Step 5. Signal peptidase hydrolyzes signal peptide from ribosome-associated nascent protein
Inputs: polypeptide+signal:Translocon
Outputs: cleaved polypeptide:Translocon + signal peptide
Compartment: endoplasmic reticulum membrane
Enzyme or catalyst: Signal Peptidase, serine-type endopeptidase activity (EC 3.4.21.-)
As the signal peptide of the nascent protein enters the lumen of the endoplasmic reticulum (ER), the signal peptide is recognized and cleaved by the ER membrane-associated Signal Peptidase. Translation of the protein then proceeds to completion.
Where:
  cleaved polypeptide:Translocon = complex of membrane-bound ribosome:mRNA:cleaved polypeptide, Translocon:TRAP
  membrane-bound ribosome:mRNA:cleaved polypeptide = complex of messenger RNA, 80S ribosome, cleaved nascent polypeptide
  Signal Peptidase = complex of SPCS2, SEC11A, SPCS1, SPCS3, SEC11C
Leads on, in another pathway, to: Oxidation of cysteine to cystine in Proinsulin

Members (119): DDOST, ENST00000410687, ENST00000410707, FAU, J01866, M11167, RPL10, RPL10A, RPL10L, RPL11, RPL12, RPL13, RPL13A, RPL14, RPL15, RPL17, RPL18, RPL18A, RPL19, RPL21, RPL22, RPL22L1, RPL23, RPL23A, RPL24, RPL26, RPL26L1, RPL27, RPL27A, RPL28, RPL29, RPL3, RPL30, RPL31, RPL32, RPL34, RPL35, RPL35A, RPL36, RPL36A, RPL36AL, RPL37, RPL37A, RPL38, RPL39, RPL39L, RPL3L, RPL4, RPL41, RPL5, RPL6, RPL7, RPL7A, RPL8, RPL9, RPLP0, RPLP1, RPLP2, RPN1, RPN2, RPS10, RPS11, RPS12, RPS13, RPS14, RPS15, RPS15A, RPS16, RPS17, RPS18, RPS19, RPS2, RPS20, RPS21, RPS23, RPS24, RPS25, RPS26, RPS27, RPS27A, RPS27L, RPS28, RPS29, RPS3, RPS3A, RPS4X, RPS4Y1, RPS4Y2, RPS5, RPS6, RPS7, RPS8, RPS9, RPSA, SEC11A, SEC11C, SEC61A1, SEC61A2, SEC61B, SEC61G, SPCS1, SPCS2, SPCS3, SRP14, SRP19, SRP54, SRP68, SRP72, SRP9, SRPRA, SRPRB, SSR1, SSR2, SSR3, SSR4, TRAM1, UBA52, V00589, X03205

These steps make up the pathway: SRP-dependent cotranslational protein targeting to membrane
Reactome R-HSA-1799339; GO: SRP-dependent cotranslational protein targeting to membrane (GO:0006614)

Part of: Translation

The process for translation of a protein destined for the endoplasmic reticulum (ER) branches from the canonical cytoslic translation process at the point when a nascent polypeptide containing a hydrophobic signal sequence is exposed on the surface of the cytosolic ribosome:mRNA:peptide complex. The signal sequence mediates the interaction of this complex with a cytosolic signal recognition particle (SRP) to form a complex which in turn docks with an SRP receptor complex on the ER membrane. There the ribosome complex is transferred from the SRP complex to a translocon complex embedded in the ER membrane and reoriented so that the nascent polypeptide protrudes through a pore in the translocon into the ER lumen. Translation, which had been halted by SRP binding, now resumes, the signal peptide is cleaved from the polypeptide, and elongation proceeds, with the growing polypeptide oriented into the ER lumen.